Hyperlipoproteinemias
Organism: Homo sapiens
Source: DisGeNet, disease

Members (5):
- APOC3, CETP, LIPC, PON1, PPARA